Relations of Homo sapiens AURKA in HumanCyc, through Pathway Commons
These relations were computed from reaction records, so a cited paper may support only one of the underlying steps.

AURKA catalyses a step that follows the step catalysed by OGA [PMID 11788610].